diploterol biosynthesis

Organisms with evidence: Adiantum capillus-veneris
Source: PlantCyc 17.0

Identifier: PWY-6098
Pathway class: Triterpenoid Biosynthesis
Linked pathways: (3S)-2,3-epoxy-2,3-dihydrosqualene -> epoxysqualene biosynthesis; squalene -> presqualene pyrophosphate + NAD(P)H + H+ => squalene + NAD(P)+ + pyrophosphate
Expected taxonomic range: Pteridaceae
References: PMID 18154734

Summary:
Triterpenes are isoprenoidal natural products comprising six isoprene units, more than 200 triterpene derivatives have been reported from ferns that have structures distinct from those found in higher plants. The most commonly occurring triterpenes in ferns are hopan-22-ol diplopterol, diploptene hop-22(29)-ene, and fernenene (fern-9(11)-ene). They are found in almost all ferns with a few exceptions. These triterpenes lack oxygen functionality at C-3, which is ubiquitously found in triterpenes of flowering plants. In higher plants, cyclic triterpene skeletons are formed at the cyclization step of the common substrate (3S)-2,3-epoxy-2,3-dihydrosqualene by the enzyme termed oxidosqualene cyclase (OSC). Protonation and opening of epoxide initiate polyene cyclization and subsequent electrophilic additions to the neighboring double bonds, followed by Wagner–Meerwein rearrangements to construct varieties of triterpene skeleton. Thus, all the cyclization products, such as cycloartenol, b-amyrin, and lupeol, retain epoxide oxygen as the b-hydroxyl group at C-3. In contrast, the triterpenes of ferns are of the hydrocarbon type and lack oxygen functionality at C-3 and is reminiscent of bacterial hopanoids produced from squalene [PMID 18154734]. This study showed the presence of the squalene cyclase as well as the oxidosqualene cyclases in ferns.

Reactions in order:
1. squalene + H2O => hopan-22-ol (EC 4.2.1.129; RXN-4961)
   enzyme: hydroxyhopane synthase [Adiantum capillus-veneris], encoded by ACH; evidence: PMID 18154734. Note: A cDNA clone was isolated from Adiantum capillus-veneris aerial parts. The cDNA was recombinantly experessed in yeast and shown to be a squalene synthase called ACH. This enzyme catalyzes the cyclization of squalene to form hop-22(29)-ene. And like the bacterial squalene synthase produces hopan-22-ol along with the hop-22(29)-ene in the ratio of 1:5. Phylogenetic analysis reveals that fern ACH is present in the cluster of the bacterial SC's unlike ACX.
2. squalene => hop-22(29)-ene (EC 5.4.99.17; 5.4.99.17-RXN)
   enzyme: hydroxyhopane synthase [Adiantum capillus-veneris], encoded by ACH; evidence: PMID 18154734. Note: A cDNA clone was isolated from Adiantum capillus-veneris aerial parts. The cDNA was recombinantly experessed in yeast and shown to be a squalene synthase called ACH. This enzyme catalyzes the cyclization of squalene to form hop-22(29)-ene. And like the bacterial squalene synthase produces hopan-22-ol along with the hop-22(29)-ene in the ratio of 1:5. Phylogenetic analysis reveals that fern ACH is present in the cluster of the bacterial SC's unlike ACX.

Genes (1): ACH
